MetaCyc pathway: pyruvate fermentation to acetate IV

3 reactions in ModelSEED biochemistry, ordered through shared intermediates.

1. rxn00157 | Acetyl-CoA:formate C-acetyltransferase | Acetyl-CoA + Formate <=> CoA + Pyruvate | EC 2.3.1.54; dG'0 4.0 +/- 0.0 kcal/mol (openTECR)
2. rxn00173 | acetyl-CoA:phosphate acetyltransferase | Phosphate + Acetyl-CoA <=> CoA + Acetylphosphate | EC 2.3.1.8; dG'0 2.9 +/- 0.2 kcal/mol (openTECR)
3. rxn00225 | ATP:acetate phosphotransferase | ATP + Acetate <=> ADP + Acetylphosphate | EC 2.7.2.1, 2.7.2.15; dG'0 3.2 +/- 0.4 kcal/mol (openTECR)

Classes: Pyruvate Fermentation to Acetate; Fermentation to Lactate; Pyruvate Fermentation to Ehanol; Fermentation to Acetate; Fermentation of Pyruvate; Fermentation to Short-Chain Fatty Acids; Fermentation to Alcohols; Sugar Alcohol Degradation; ; Sugar Derivative Degradation; Carboxylate Degradation; Generation of Precursor Metabolite and Energy; Secondary Metabolite Degradation; Degradation/Utilization/Assimilation

Contained in: superpathway of fermentation (Chlamydomonas reinhardtii); mixed acid fermentation; hexitol fermentation to lactate, formate, ethanol and acetate; superpathway of N-acetylneuraminate degradation

Contains: acetate and ATP formation from acetyl-CoA I